Lipopolysaccharide biosynthesis in Pseudomonas syringae pv. tomato (strain ATCC BAA-871 / DC3000)

Class: Bacterial outer membrane biogenesis

Member: Phosphomannomutase/phosphoglucomutase, gene algC (PSPTO_0083), UniProt Q88BD4, EC 5.4.2.2, 5.4.2.8
  alpha-D-mannose 1-phosphate = D-mannose 6-phosphate [RHEA:11140]
  alpha-D-glucose 1-phosphate = alpha-D-glucose 6-phosphate [RHEA:23536]
  Cofactors: Mg(2+)
  Function: The phosphomannomutase activity produces a precursor for alginate polymerization. The alginate layer causes a mucoid phenotype and provides a protective barrier against host immune defenses and antibiotics. Also involved in core-LPS biosynthesis due to its phosphoglucomutase activity. Essential for biofilm production (By similarity).
Member: 2-dehydro-3-deoxyphosphooctonate aldolase, gene kdsA (PSPTO_1553), UniProt Q886M4, EC 2.5.1.55
  D-arabinose 5-phosphate + phosphoenolpyruvate + H2O = 3-deoxy-alpha-D-manno-2-octulosonate-8-phosphate + phosphate [RHEA:14053]
  Location: Cytoplasm
  Evidence for the pathway: by sequence model
Member: 3-deoxy-manno-octulosonate cytidylyltransferase, gene kdsB (PSPTO_3843), UniProt Q87YF7, EC 2.7.7.38
  3-deoxy-alpha-D-manno-oct-2-ulosonate + CTP = CMP-3-deoxy-beta-D-manno-octulosonate + diphosphate [RHEA:23448]
  Location: Cytoplasm
  Function: Activates KDO (a required 8-carbon sugar) for incorporation into bacterial lipopolysaccharide in Gram-negative bacteria.
  Evidence for the pathway: by sequence model
